RHEA:53256: lathosterol + reduced [NADPH--hemoprotein reductase] + O2 = 7alpha,8alpha-epoxy-5alpha-cholestan-3beta-ol + oxidized [NADPH--hemoprotein reductase] + H2O + H(+)

Participants:
- lathosterol [5α-cholest-7-en-3β-ol]: CHEBI:17168; formula C27H46O, charge 0; SMILES CC(C)CCC[C@@H](C)[C@H]1CC[C@H]2C3=CC[C@H]4C[C@@H](O)CC[C@]4(C)[C@H]3CC[C@]12C
- reduced [NADPH--hemoprotein reductase]: GENERIC:11964; reactive part FMNH2 (CHEBI:57618)
- O2 [dioxygen]: CHEBI:15379; formula O2, charge 0; SMILES O=O
- 7alpha,8alpha-epoxy-5alpha-cholestan-3beta-ol [cholestanol 7α,8α-epoxide]: CHEBI:137063; formula C27H46O2, charge 0; SMILES CC(C)CCC[C@@H](C)[C@H]1CC[C@@H]2[C@]1(C)CC[C@@H]1[C@@]3(C)CC[C@H](O)C[C@@H]3C[C@H]3O[C@]123
- oxidized [NADPH--hemoprotein reductase]: GENERIC:11965; reactive part FMN (CHEBI:58210)
- H2O [water]: CHEBI:15377; formula H2O, charge 0; SMILES O
- H(+) [hydron]: CHEBI:15378; formula H, charge 1; SMILES [H+]
Reaction SMILES (left to right): [H][C@@]12C/C=C3\[C@]([H])(CC[C@@]4(C)[C@@]3([H])CC[C@]4([H])[C@H](C)CCCC(C)C)[C@@]1(C)CC[C@H](O)C2.CC1=C(C)C=C2C(=C1)NC1=C(NC(=O)NC1=O)N2C[C@H](O)[C@H](O)[C@H](O)COP(=O)([O-])[O-].O=O>>[H][C@]12C[C@@H](O)CC[C@]1(C)[C@@]1([H])CC[C@@]3(C)[C@@]([H])(CC[C@]3([H])[C@H](C)CCCC(C)C)[C@]13O[C@@H]3C2.CC1=C(C)C=C2C(=C1)/N=C1/C(=O)[N-]C(=O)N=C1N2C[C@H](O)[C@H](O)[C@H](O)COP(=O)([O-])[O-].[H]O[H].[H+]
Status: approved, chemically balanced.

Enzymes curated in Swiss-Prot (5 proteins, 5 organisms):
- Homo sapiens (Human): CYP7A1, Cytochrome P450 7A1 (P22680; physiological direction left-to-right; experimental; PMID:21813643)
- Mus musculus (Mouse): Cyp7a1, Cytochrome P450 7A1 (Q64505; physiological direction left-to-right; by similarity)
- Oryctolagus cuniculus (Rabbit): CYP7A1, Cytochrome P450 7A1 (P51542; physiological direction left-to-right; by similarity)
- Rattus norvegicus (Rat): Cyp7a1, Cytochrome P450 7A1 (P18125; physiological direction left-to-right; by similarity)
- Sus scrofa (Pig): CYP7A1, Cytochrome P450 7A1 (O46491; physiological direction left-to-right; by similarity)

Literature: PMID:21813643
